Curated chemical-gene interactions, Comparative Toxicogenomics Database
Organism: Homo sapiens

Interactions in context:
- [honokiol results in increased expression of ALOX15 protein] which results in increased abundance of the compound (PMID 20649594)

Compound: hydroxyoctadecadienoic acid (MeSH C495366)
